vtg5, vitellogenin 5 (Danio rerio)
==================================

Lipid-related gene in the LIPID MAPS Proteome Database (LMP011499). Gene ID 64260. UniProt Q4QRF3.

Synonyms: vg5; wu:fi49a01; zgc:114012; si:rp71-23d18.5
GO function: lipid transporter activity (IEA)
Domains: Lipid transport protein, N-terminal; Lipid transport protein, beta-sheet shell; Vitellinogen, beta-sheet N-terminal; Vitellinogen, open beta-sheet; Vitellinogen, open beta-sheet, subdomain 1; Vitellinogen, open beta-sheet, subdomain 2; Vitellinogen, superhelical; Vitellinogen_b-sht_shell